PTPRN (protein tyrosine phosphatase, receptor type, N)
Signalling relations curated in SPIKE. Organism: Homo sapiens.

- Interacts with: SPTBN4 (IP) [PMID 16713569]; UBQLN4 (IP) [PMID 16713569]; NOS1 (IP) [PMID 16713569]; SNTB2 (IP) [PMID 11043403, 16713569]; SNX19 (Y2H) [PMID 16273344, 17145710]; PTPRS (Y2H) [PMID 17145710]; PPIA (Y2H) [PMID 16273344, 17145710]; PTPRN [PMID 15978577]; PTPRN [PMID 15978577]; NOS1AP [PMID 11043403]; PTPRT (Y2H) [PMID 16273344, 17145710]; MADD (Y2H) [PMID 16273344]